Ortholog: two-component system, cell cycle response regulator CpdR
KEGG ortholog K13589
Symbol: cpdR

## Pathways
- Two-component system (map02020)
- Cell cycle - Caulobacter (map04112)

## Functional classification
- KEGG Orthology (KO) > Brite Hierarchies > Protein families: signaling and cellular processes > Two-component system
- Two-component system > Cell cycle family > CckA-CtrA/CpdR (cell cycle control)

## Cross-references
- COG: COG0784
- GO: 0000156

## References
- Angelastro PS et al. Polar localization of the CckA histidine kinase and cell cycle periodicity of the essential master regulator CtrA in Caulobacter crescentus. J Bacteriol 192:539-52 (2010) doi:10.1128/JB.00985-09
- Jenal U and Galperin MY. Single domain response regulators: molecular switches with emerging roles in cell organization and dynamics. Curr Opin Microbiol 12:152-60 (2009) PMID:19246239 [Caulobacter]
- Jenal U. The role of proteolysis in the Caulobacter crescentus cell cycle and development. Res Microbiol 160:687-95 (2009) PMID:19781638 [Caulobacter]
